Relations of Homo sapiens CD300LF in Comparative Toxicogenomics Database, through Pathway Commons

CD300LF is affected by 4,4'-sulfonyldiphenol [PMID 31601247]; 4-\{[(5,5,8,8-tetramethyl-5,6,7,8-tetrahydronaphthalen-2-yl)carbonyl]amino\}benzoic acid [PMID 16982809]; Rosiglitazone [PMID 16982809]; S-(1,2-dichlorovinyl)-L-cysteine [PMID 35811015]; all-trans-retinoic acid [PMID 33167477]; benzo[a]pyrene [PMID 27901495]; beta-naphthoflavone [PMID 32858204]; cisplatin [PMID 27594783]; hydrogen peroxide [PMID 20044591]; lipopolysaccharide [PMID 25613284, 35811015]; protein kinase inhibitor [PMID 28003376]; sulforaphane [PMID 26833863]; valproic acid [PMID 29154799].